SUMF2 (Homo sapiens): relations recorded in Comparative Toxicogenomics Database
Pathway Commons computed the links between genes from records about chemicals. Many just mean that two genes share a chemical or a treatment in the cited papers.

SUMF2 has its state changed by AQP7 [PMID 11972053, 32406909]; AQP9 [PMID 11972053, 19341753, 32406909]; AS3MT [PMID 28537708, 32406909]; CTSL [PMID 23968587, 32406909]; GSTO1 [PMID 16930657, 32406909]; PNP [PMID 12928150, 19248796, 32406909]; SLCO1B1 [PMID 16479312, 32406909].
SUMF2 is affected by 2,2',4,4'-Tetrabromodiphenyl ether [PMID 31675489]; 3,3',5,5'-tetrabromobisphenol A [PMID 31675489]; 5-aza-2'-deoxycytidine [PMID 23300844]; Bisphenol B [PMID 34186270]; Resveratrol [PMID 23557933]; acrolein [PMID 32845096]; acrylamide [PMID 32763439]; aristolochic acid A [PMID 33212167]; arsenite(3-) [PMID 32406909]; benzo[a]pyrene [PMID 27901495, 30157460]; benzo[a]pyrene diol epoxide I [PMID 19150397]; bisphenol A [PMID 31675489, 34186270]; cadmium dichloride [PMID 26472689]; cisplatin [PMID 23300844, 27392435]; doxorubicin [PMID 29803840]; gallic acid [PMID 34408198]; ivermectin [PMID 32959892]; ozone [PMID 32845096, 35430440]; tunicamycin [PMID 29453283]; valproic acid [PMID 23179753, 27188386].
SUMF2 is in a complex with G3BP1.